SynGO synapse annotation of Magi2
Organism: Rattus norvegicus
Type: Gene Ontology causal activity model
Rationale: Fig. 8D-I, the figure show that S-SCAM is required for the development or maintenance of inhibitory synaptic structures containing gephyrin and VGAT by linking IgSF9b and neuroligin 2 at the inhibitory synapses" Literal: "To see if S-SCAM is critically involved in linking IgSF9b and neuroligin 2 clusters in neurons, we tested whether S-SCAM knockdown decreases the colocalization between IgSF9b and neuroligin 2. We found that S-SCAM knockdown (sh-S-SCAM, DIV 15-20) in cultured interneurons suppressed the colocalization between IgSF9b and neuroligin 2, whereas it had no effect on the number of single IgSF9b or neuroligin 2 clusters (Fig. 8, D-G). A mutant knockdown construct that lacks the knockdown activity (sh-S-SCAM*) had no effect on the colocalization between IgSF9b and neuroligin 2. In addition, S-SCAM knockdown decreased the number of VGAT-positive gephyrin clusters (Fig. 8, H and I). These results suggest that S-SCAM is required for the close association between IgSF9b- and neuroligin 2-containing subsynaptic domains in interneurons, and that S-SCAM is required for the development or maintenance of inhibitory synaptic structures containing gephyrin and VGAT.". Experimental description: Experiments of MAGI2 knockdown with sh-interference are made in rat. Literal from M&M "Hippocampal neuron cultures were obtained from rat embryonic day-18 (E18) embryos as described previously (Goslin and Banker 1991)".
Gene products: Magi2

Annotated activities:
1. structural constituent of postsynaptic specialization, enabled by Magi2 [PMID 23751499]
   occurs in: GABA-ergic synapse (part of hippocampal formation) [PMID 23751499]